Regulon: L21_leader regulon
Species: Streptococcus suis 05ZYH33
Database: RegPrecise 3
Biological process: Ribosome biogenesis
Regulator family: RF00559
Regulog: L21_leader - Streptococcaceae
Regulator type: RNA regulatory element
Size: 2 genes in 1 operons
Method: comparative genomics reconstruction; positions are relative to the first gene's start codon

Regulated operons:
- rplU-rpmA. Element: ATCCTGTGCAACCGC... at -48 (score 42.6). Genes: rplU (SSU05_0781): LSU ribosomal protein L21p; rpmA (SSU05_0782): LSU ribosomal protein L27p.
